Pathway figure: Model of RSV regulation of the JNK signaling pathway of its vector insect causing increased replication
Paper: The c-Jun N-terminal kinase pathway of a vector insect is activated by virus capsid protein and promotes viral replication. Wei Wang, et al. eLife. 2017;6:e26591. PMC5515582, Figure 7
Automatic matches of the figure's words to Homo sapiens gene names (unchecked): GPS2, MAPK9, MAPK10, MAPK8, TNF, UBE2N

Caption: The virus activates the JNK signaling pathway of the vector insects in three ways: i) upregulating TNF-α; ii) decreasing the expression of GPS2, which is a repressor of JNK activation; and iii) binding of the virus capsid protein to GPS2 to prevent it from inhibiting the JNK activation machinery. JNK activation is beneficial to the ability of the virus to replicate in its vector insects.DOI: http://dx.doi.org/10.7554/eLife.26591.028
